Chorismate biosynthesis in Acinetobacter baumannii (strain AB307-0294)

Class: Metabolic intermediate biosynthesis

Sub-pathway: chorismate from D-erythrose 4-phosphate and phosphoenolpyruvate
Step 2 of 7: 3-dehydroquinate synthase, gene aroB (ABBFA_000325), UniProt B7GVP5, EC 4.2.3.4
  7-phospho-2-dehydro-3-deoxy-D-arabino-heptonate = 3-dehydroquinate + phosphate [RHEA:21968]
  Cofactors: Co(2+), Zn(2+), NAD(+)
  Location: Cytoplasm
  Evidence for the pathway: by sequence model
Step 3 of 7: 3-dehydroquinate dehydratase, gene aroQ (ABBFA_001438), UniProt B7H1C7, EC 4.2.1.10
  3-dehydroquinate = 3-dehydroshikimate + H2O [RHEA:21096]
  Evidence for the pathway: by sequence model
Step 4 of 7: Shikimate dehydrogenase (NADP(+)), gene aroE (ABBFA_000402), UniProt B7GVX2, EC 1.1.1.25
  shikimate + NADP(+) = 3-dehydroshikimate + NADPH + H(+) [RHEA:17737]
  Evidence for the pathway: by sequence model
Step 7 of 7: Chorismate synthase, gene aroC (ABBFA_001801), UniProt B7H3A6, EC 4.2.3.5
  5-O-(1-carboxyvinyl)-3-phosphoshikimate = chorismate + phosphate [RHEA:21020]
  Cofactors: FMNH2
  Evidence for the pathway: by sequence model
